PpGpp biosynthesis in Sodalis glossinidius (strain morsitans)

Class: Purine metabolism

Sub-pathway: ppGpp from GTP
Step 2 of 2: Guanosine-5'-triphosphate,3'-diphosphate pyrophosphatase, gene gppA (SG2389), UniProt Q2NQB1, EC 3.6.1.40
  guanosine 3'-diphosphate 5'-triphosphate + H2O = guanosine 3',5'-bis(diphosphate) + phosphate + H(+) [RHEA:13073]
  Function: Catalyzes the conversion of pppGpp to ppGpp. Guanosine pentaphosphate (pppGpp) is a cytoplasmic signaling molecule which together with ppGpp controls the 'stringent response', an adaptive process that allows bacteria to respond to amino acid starvation, resulting in the coordinated regulation of numerous cellular activities.
  Evidence for the pathway: by sequence model
